MNXR175909: RXN-11089.c

Reaction: UDP + a galactofuran ending with a galactofuranosyl (1->5) linkage = UDP-alpha-D-galactofuranose + beta-D-Galf-(1->6)-beta-D-Galf-(1->5)-beta-D-Galf-rhamnosyl-N-acetyl-glucosaminyl-decaprenyl diphosphate
Not balanced or not checked.
Compounds:
- UDP (MNXM1102128; chebi:58223), C9H11N2O12P2, charge -3, SMILES O=C1C=CN([C@@H]2O[C@H](COP(=O)([O-])OP(=O)([O-])[O-])[C@@H](O)[C@H]2O)C(=O)N1
- a galactofuran ending with a galactofuranosyl (1->5) linkage (MNXM338666; metacycM:1-5-Galactofuran), C88H144NO36P2*, charge -2, SMILES [*]O[C@H](CO)[C@@H]1O[C@@H](O[C@H](CO)[C@@H]2O[C@@H](O[C@H](CO)[C@@H]3O[C@@H](O[C@H](CO)[C@@H]4O[C@@H](O[C@@H]5[C@@H](O)[C@@H](O)[C@H](O[C@H]6[C@H](O)[C@@H](CO)O[C@H](OP(=O)([O-])OP(=O)([O-])OC/C=C(/C)CC/C=C(/C)CC/C=C(/C)CC/C=C(/C)CC/C=C(/C)CC/C=C(/C)CC/C=C(/C)CC/C=C(/C)CC/C=C(\C)CCC=C(C)C)[C@@H]6NC(C)=O)O[C@H]5C)[C@H](O)[C@H]4O)[C@H](O)[C@H]3O)[C@H](O)[C@H]2O)[C@H](O)[C@H]1O
- UDP-alpha-D-galactofuranose (MNXM1102185; chebi:66915), C15H22N2O17P2, charge -2, SMILES O=C1C=CN([C@@H]2O[C@H](COP(=O)([O-])OP(=O)([O-])O[C@H]3O[C@@H]([C@H](O)CO)[C@H](O)[C@H]3O)[C@@H](O)[C@H]2O)C(=O)N1
- beta-D-Galf-(1->6)-beta-D-Galf-(1->5)-beta-D-Galf-rhamnosyl-N-acetyl-glucosaminyl-decaprenyl diphosphate (MNXM114061; metacycM:CPD-12031), C82H135NO31P2, charge -2, SMILES CC(=O)N[C@H]1[C@H](OP(=O)([O-])OP(=O)([O-])OC/C=C(/C)CC/C=C(/C)CC/C=C(/C)CC/C=C(/C)CC/C=C(/C)CC/C=C(/C)CC/C=C(/C)CC/C=C(/C)CC/C=C(\C)CCC=C(C)C)O[C@H](CO)[C@@H](O[C@@H]2O[C@@H](C)[C@H](O[C@@H]3OC([C@@H](CO)O[C@@H]4OC([C@H](O)CO[C@@H]5OC([C@H](O)CO)[C@H](O)[C@H]5O)[C@H](O)[C@H]4O)[C@H](O)[C@H]3O)[C@@H](O)[C@H]2O)[C@@H]1O
EC numbers: 2.4.1.-

The same reaction in each source database:
- ModelSEED rxn21392 (RXN-11089.c): UDP-D-galacto-1,4-furanose + 1-6-Galactofuran = UDP + 1-5-Galactofuran
